Disease: Bilateral macronodular adrenal hyperplasia
KEGG disease H02049
Category: Endocrine and metabolic disease

Bilateral macronodular adrenal hyperplasia (BMAH) is an adrenal disorder characterized by bilateral benign adrenocortical nodules associated with variable levels of cortisol excess. BMAH is an adrenal cause of Cushing's syndrome (CS). An increased activity of the cAMP/PKA pathway is found in the various forms of BMAH. Actors of the cAMP/PKA signaling pathway or genes causing a hereditary familial tumor syndrome including adenomatous polyposis coli gene (APC), menin (MEN1) and fumarate hydratase (FH) can favor or be responsible for the development of BMAH. Recently, a new gene, ARMC5, was identified as a frequent cause of sporadic or familial BMAH.

Genes
* (AIMAH1) GNAS (GNAS complex locus)
* (AIMAH2) ARMC5 (armadillo repeat containing 5)
* (AIMAH3) KDM1A (lysine demethylase 1A)
* MEN1 (menin 1)
* FH (fumarate hydratase)
* PDE11A (phosphodiesterase 11A)
* APC (APC regulator of Wnt signaling pathway)
* MC2R (melanocortin 2 receptor)
* PRKACA (protein kinase cAMP-activated catalytic subunit alpha)

Pathways
* Cortisol synthesis and secretion (hsa04927)

Networks
* CRH-ACTH-cortisol signaling (nt06310)

Parent group
* Cushing syndrome

Subgroups
* ACTH-independent macronodular adrenal hyperplasia (AIMAH)

Classification
* Human diseases in ICD-11 classification > 05 Endocrine, nutritional or metabolic diseases > Endocrine diseases > Disorders of the adrenal glands or adrenal hormone system > 5A70  Cushing syndrome
* Pathway-based classification of diseases > Endocrine system > nt06310  CRH-ACTH-cortisol signaling

Cross-references
* ICD-11: 5A70.Y
* MeSH: C565662
* OMIM: 219080 615954 620990

References
* De Venanzi A et al. Primary bilateral macronodular adrenal hyperplasia. Curr Opin Endocrinol Diabetes Obes 21:177-84 (2014) doi:10.1097/MED.0000000000000061
* Lacroix A. Heredity and cortisol regulation in bilateral macronodular adrenal hyperplasia. N Engl J Med 369:2147-9 (2013) doi:10.1056/NEJMe1312792
* Faillot S and Assie G. ENDOCRINE TUMOURS: The genomics of adrenocortical tumors. Eur J Endocrinol 174:R249-65 (2016) doi:10.1530/EJE-15-1118
* Drougat L et al. Genetics of primary bilateral macronodular adrenal hyperplasia: a model for early diagnosis of Cushing's syndrome? Eur J Endocrinol 173:M121-31 (2015) doi:10.1530/EJE-15-0532
* Fragoso MC et al. Cushing's syndrome secondary to adrenocorticotropin-independent macronodular adrenocortical hyperplasia due to activating mutations of GNAS1 gene. J Clin Endocrinol Metab 88:2147-51 (2003) PMID:12727968 [AIMAH1]
* Assie G et al. ARMC5 mutations in macronodular adrenal hyperplasia with Cushing's syndrome. N Engl J Med 369:2105-14 (2013) PMID:24283224 [AIMAH2]
* Chasseloup F et al. Loss of KDM1A in GIP-dependent primary bilateral macronodular adrenal hyperplasia with Cushing's syndrome: a multicentre, retrospective, cohort study. Lancet Diabetes Endocrinol 9:813-824 (2021) PMID:34655521 [AIMAH3]
